Regulation of the Hippo pathway in mammals
Hippo Pathway in Organ Size Control, Tissue Homeostasis, and Cancer. Fa-Xing Yu, et al. Cell. ;163(4):811-828. PMC4638384, Figure 3

Regulation of the Hippo pathway in mammals. The Hippo pathway is regulated by diverse signals: 1) Determinants of cell polarity and cell-cell junctions, such as SCRIB that interacts with MST1/2 and LATS1/2, AMOT, PTPN14, and α-Catenin, which can sequester YAP/TAZ to cell junctions; 2) Mechanical cues, such as stiffness, cell contact, cell geometry, and cell attachment status that regulate the Hippo pathway by modulating activity of Rho GTPases, remodeling the actin cytoskeleton, or altering cellular tension. Both apical and basolateral spectrin networks may function as sensors for mechanical cues in Hippo pathway regulation; 3) Soluble factors, especially ligands for GPCRs, regulate LATS1/2 likely through Rho GTPases and actin dynamics; 4) Metabolic status, such as cellular energy and oxygen stress, also regulate Hippo signaling. Many other proteins such as protein phosphatase 2A (PP2A), protein phosphatase 1 (PP1), WBP2, CDK1, MASK, and HIPK can also regulate activities of different Hippo pathway components (refer to ()). Arrows, blunt ends, and dashed lines indicate activation, inhibition, and indirect regulation, respectively.

Candidate Homo sapiens genes, from OCR of the figure and alias matching: AMOT, NF2, PTPN14, MST1, SAV1, MAP4K4, RHO, SIAH1, SIAH2, LATS1, LATS2, WBP2, SCRIB, CDK1
